One subsystem of Lesiczka2024 - Genome-scale metabolic model of Rickettsia helvetica (BioModels MODEL2404170002), a genome-scale metabolic model of Rickettsia helvetica: 8 reactions and 8 genes.
The model assigns no subsystems; reactions are grouped by the KEGG pathway of their KEGG reaction, so a group may be only a fragment of its pathway.

1. Aspartate-semialdehyde dehydrogenase, EC 1.2.1.11
   L-Aspartate 4-semialdehyde + NADP+ + Phosphate <=> 4-Phospho-L-aspartate + H+ + NADPH  (cytosol)
   Genes: Ir9_Rh_01019
   Rhea 24284, 24285; KEGG R02291; MetaNetX MNXR96039

2. Aspartate kinase, EC 2.7.2.4
   L-Aspartate + ATP <=> 4-Phospho-L-aspartate + ADP  (cytosol)
   Genes: Ir9_Rh_00278
   Rhea 23776, 23777; KEGG R00480; MetaNetX MNXR96085

3. Cysteine transaminase, EC 2.6.1.1, 2.6.1.3
   2-Oxoglutarate + L-Cysteine => L-Glutamate + Mercaptopyruvate  (cytosol)
   Genes: Ir9_Rh_00682
   Rhea 17441, 17442; KEGG R00895, R00896; MetaNetX MNXR96990

4. Homoserine O trans acetylase, EC 2.3.1.31
   Acetyl-CoA + L-Homoserine => O Acetyl L homoserine + CoA  (cytosol)
   Genes: Ir9_Rh_01066
   Rhea 13701, 13702; KEGG R01776; MetaNetX MNXR100736

5. L-methionine-S-oxide reductase, EC 1.8.4.13, 1.8.4.14
   L-Methionine Sulfoxide + Reduced thioredoxin => H2O + L-Methionine + Oxidized thioredoxin  (cytosol)
   Genes: Ir9_Rh_00518
   KEGG R02025; MetaNetX MNXR101484

6. Methionine adenosyltransferase, EC 2.5.1.6
   ATP + H2O + L-Methionine => S-Adenosyl-L-methionine + Phosphate + Diphosphate  (cytosol)
   Genes: Ir9_Rh_00320 or Ir9_Rh_00322
   Rhea 21080, 21081; KEGG R00177; MetaNetX MNXR101407

7. Homocysteine S-methyltransferase, EC 2.1.1.10
   S-Adenosyl-L-methionine + L-Homocysteine => S-Adenosyl-L-homocysteine + H+ + L-Methionine  (cytosol)
   Genes: Ir9_Rh_01544
   Rhea 21820, 21821; KEGG R00650; MetaNetX MNXR100577

8. Serine O-acetyltransferase, EC 2.3.1.30
   Acetyl-CoA + L-Serine <=> O-Acetyl-L-serine + CoA  (cytosol)
   Rhea 24560, 24561; KEGG R00586; MetaNetX MNXR104275

Subsystem: Cysteine and methionine metabolism